iAM_Pc455: Aminosugars metabolism
Organism: Plasmodium cynomolgi strain B
2 reactions and 1 gene.
The model file names no subsystems; reactions are grouped by the subsystem or pathway that their identifiers have in BiGG, VMH, KEGG or MetaCyc, so a group may be only a fragment of its pathway.

1. N acetylglucosamine 6 phosphate synthase, EC 2.3.1.4
   Acetyl-CoA + D-Glucosamine 6-phosphate <-> N-Acetyl-D-glucosamine 6-phosphate + Coenzyme A + H+  (cytosol)

2. Phosphoacetylglucosamine mutase, EC 5.4.2.3
   N-Acetyl-D-glucosamine 6-phosphate <-> N-Acetyl-D-glucosamine 1-phosphate  (cytosol)
   Genes: PCYB_093610